Dusp10: innate immunity interactions
Curated in InnateDB. Organism: Mus musculus.

Mapk8 physically interacts with Dusp10 (physical interaction). coimmunoprecipitation, fibroblast, PMID 16166642